Regulon: BirA regulon
Species: Pelobacter propionicus DSM 2379
Database: RegPrecise 3
Biological process: Biotin biosynthesis
Effector: Biotin
Regulator family: BirA
Regulator locus tag: Ppro_0654
Regulog: BirA - Desulfuromonadales
Regulator type: Transcription factor
Regulation mode: repressor
Size: 3 genes in 1 operons
Method: comparative genomics reconstruction; positions are relative to the first gene's start codon

Regulated operons:
- bioF-bioH-bioC. Site: TTGTCAACT-(14)-GGTTGACCA at -42 (score 8). Genes: bioF (Ppro_2093): 8-amino-7-oxononanoate synthase (EC 2.3.1.47); bioH (Ppro_2092): Biotin synthesis protein bioH; bioC (Ppro_2091): Biotin synthesis protein bioC.
